Mangiferin
KEGG compound C10077
Also called: Chinomin

## Properties
  Formula: C19H18O11
  Exact mass: 422.0849
  Mol weight: 422.34

## Classification
  Lipids > PK  Polyketides > PK13 Aromatic polyketides > PK1306 Dibenzofurans, griseofulvins, dibenzopyrans and xanthones
  Phytochemical compounds > Polyketides > Pyrones > Xanthenes
  Glycosides > C-glycosides
  Dietary phytochemicals [br08012.html] > Other phytochemicals

## Cross-references
  CAS: 4773-96-0
  PubChem: 12263
  ChEBI: 6682
  KNApSAcK: C00002962
  PDB-CCD: HZI[PDBj]
  J-GLOBAL: J15.735J
